Intermediates of the cholesterol biosynthetic pathway function as RORGagonists
(Inverse) Agonists of Retinoic Acid–Related Orphan Receptor γ: Regulation of Immune Responses, Inflammation, and Autoimmune Disease. Anton M. Jetten, et al. Annu Rev Pharmacol Toxicol. ;60:371-390. PMC6952538, F3

Intermediates of the cholesterol biosynthetic pathway function as RORγagonists. Acetyl CoA is converted to mevalonate by HMGCR and then into farnesyl pyrophosphate and squalene via several steps, which are subsequently converted into cholesterol via multiple steps. Statins reduce cholesterol biosynthesis by inhibiting the formation of mevalonate. Zymosterol, desmosterol, zymosterone, 4ACD8, 25OHC, and 7-dehydrocholesterol are among the most effective endogenous RORγagonists. Deficiency in CYP51A1, or its inhibition by azoles, and deficiency in FDFT1 inhibit cholesterol biosynthesis and limit the availability of RORγagonists. Abbreviations: ACAT1, acetyl-CoA acetyltransferase 1; CH25H, cholesterol 25-hydroxylase; CYP51A1, cytochrome P450 family 51 subfamily A1; DHCR24, 24-dehydrocholesterol reductase; DHCR7, 7-dehydrocholesterol reductase; EBP, emopamil binding protein; FDFT1, farnesyl-diphosphate farnesyl-transferase 1; HMGCR, 3-hydroxy-3-methylglutaryl-CoA reductase; HMGCS1, 3-hydroxy-3-methylglutaryl-CoA synthase 1; HSD17B7, hydroxysteroid 17-βdehydrogenase 7; LSS, lanosterol synthase; NSDHL, NAD(P)-dependent steroid dehydrogenase-like; ROR, retinoic acid—related orphan receptor; SC4MOL, fatty acid hydroxylase domain containing 2; SC5D, sterol-C5-desaturase; SQLE, squalene epoxidase; TM7SF2, transmembrane 7 superfamily member 2.

Possible Homo sapiens genes, matched automatically to the figure's text: ACAT1, HMGCS1, HMGCR, FDFT1, SQLE, LSS, CYP51A1, SC5D, EBP, HSD17B7, NSDHL, TM7SF2, DHCR24, DHCR7, CYP7A1, CH25H, CYP46A1
